Data on one enzyme class from the literature (BRENDA) (part 5 of 6)
Reaction: 3 malonyl-CoA + 4-Coumaroyl-CoA = 4 CoA + naringenin chalcone + 3 CO2

Subunits:
- molecular structure: secondary structures and homology-based three-dimensional structural modelling, overview; Scutellaria baicalensis [Lei 2009]
- the enzyme contains four CHS-specific conserved motifs and a CHS-family signature sequence GFGPG; Citrus sinensis [Lu 2009]
- x * 35276, isoform CHS12, calculated from amino acid sequence; Zea mays [Han 2016]
- x * 40000, SDS-PAGE; Arabidopsis thaliana [Zhang 2017]
- x * 41800, CHSL1, about, sequence determination; Triticum aestivum [Wu 2008]
- x * 42101, isoform CHS768, calculated from amino acid sequence; Pohlia nutans [Yao 2019]
- x * 42110, isoform CHS14, calculated from amino acid sequence; Zea mays [Han 2016]
- x * 42180, calculated from amino acid sequence; Syringa oblata [Wang 2017]
- x * 42392, isoform CHS06, calculated from amino acid sequence; Zea mays [Han 2016]
- x * 42504, sequence calculation; Scutellaria baicalensis [Lei 2009]
- x * 42589, sequence calculation; Scutellaria baicalensis [Lei 2009]
- x * 42590, isoform CHS3, calculated from amino acid sequence; Carya illinoinensis [Zhang 2019]
- x * 42600, SDS-PAGE; Phalaenopsis hybrid cultivar [Han 2005]
- x * 42638, sequence calculation; Scutellaria baicalensis [Lei 2009]
- x * 42640, isoform CHS2, calculated from amino acid sequence; Carya illinoinensis [Zhang 2019]
- x * 42742, isoform CHS088, calculated from amino acid sequence; Pohlia nutans [Yao 2019]
- x * 42800, isoform CHS3, calculated from amino acid sequence; Carthamus tinctorius [Shinozaki 2016]
- x * 43000, SDS-PAGE; Hypericum perforatum, Phyllanthus emblica, Gerbera hybrid cultivar, Vitis vinifera [Belkheir 2016, Singh 2019, Kontturi 2017, Wang 2016]
- x * 43000, calculated from amino acid sequence; Arabidopsis thaliana [Zhang 2017]
- x * 43006, isoform CHS03, calculated from amino acid sequence; Zea mays [Han 2016]
- x * 43066, isoform CHS04, calculated from amino acid sequence; Zea mays [Han 2016]
- x * 43090, isoform CHS1, calculated from amino acid sequence; Carya illinoinensis [Zhang 2019]
- x * 43196, isoform CHS01, calculated from amino acid sequence; Zea mays [Han 2016]
- x * 43326, isoform CHS02, calculated from amino acid sequence; Zea mays [Han 2016]
- x * 43400, isoform CHS1, calculated from amino acid sequence; Carthamus tinctorius [Shinozaki 2016]
- x * 43400, isoform CHS24, calculated from amino acid sequence; Oryza sativa Japonica Group [Park 2020]
- x * 43426, isoform CHS05, calculated from amino acid sequence; Zea mays [Han 2016]
- x * 43530, calculated from amino acid sequence; Deschampsia antarctica [Cuadra 2020]
- x * 43557, isoform CHS10, calculated from amino acid sequence; Zea mays [Han 2016]
- x * 43600, isoform CHS2, calculated from amino acid sequence; Carthamus tinctorius [Shinozaki 2016]
- x * 43900, isoform CHS8, calculated from amino acid sequence; Oryza sativa Japonica Group [Park 2020]
- x * 44137, isoform CHS09, calculated from amino acid sequence; Zea mays [Han 2016]
- x * 44829, isoform CHS08, calculated from amino acid sequence; Zea mays [Han 2016]
- x * 45000, SDS-PAGE; Glycine max, Antirrhinum majus [Waki 2020]
- x * 45314, isoform CHS444, calculated from amino acid sequence; Pohlia nutans [Yao 2019]
- x * 45574, isoform CHS13, calculated from amino acid sequence; Zea mays [Han 2016]
- x * 45995, isoform CHS11, calculated from amino acid sequence; Zea mays [Han 2016]
- x * 49693, isoform CHS07, calculated from amino acid sequence; Zea mays [Han 2016]
- dimer (1 * 43000 + 1 * 44000, SDS-PAGE); Secale cereale [Peters 1988]
- dimer (1 * 78000 + 1 * 88000, non-denaturating PAGE, 1 * 48000 + 1 * 62000, gel filtration); Spinacia oleracea [Beerhues 1988]
- dimer (2 * 40000, SDS-PAGE); Glycine max [Welle 1987]
- dimer (2 * 40000-45000, SDS-PAGE); Petroselinum crispum [Kreuzaler 1979]
- dimer (2 * 41000, SDS-PAGE); Fagopyrum esculentum [Hrazdina 1986]
- dimer (2 * 46000, SDS-PAGE); Daucus carota [Ozeki 1985]
- dimer (2 * 62000, SDS-PAGE); Physcomitrium patens [Rahman 2012]
- homodimer; Glycine max [Waki 2024]
- homodimer (2 * 42800, calculated from amino acid sequence); Rubus idaeus [Guo 2017]
- homodimer (2 * 43000, SDS-PAGE); Rubus idaeus, Grewia asiatica [Guo 2017, Wani 2017]
- homodimer (2 * S43000, SDS-PAGE); Rubus idaeus [Guo 2017]
- homodimer (2 * about 43230, calculated from amino acid sequence); Rheum australe [Pandith 2019]

Molecular weight:
- comparison of amino acid sequence with resveratrol synthase, EC 2.3.1.95; Arabidopsis thaliana [Schröder 1990]
- 120000 Da (gel filtration); Physcomitrium patens [Rahman 2012]
- 40000 Da (2 * 40000, SDS-PAGE); Glycine max [Welle 1987]
- 41000 Da (2 * 41000, SDS-PAGE); Fagopyrum esculentum [Hrazdina 1986]
- 41800 Da (x * 41800, CHSL1, about, sequence determination); Triticum aestivum [Wu 2008]
- 42504 Da (x * 42504, sequence calculation); Scutellaria baicalensis [Lei 2009]
- 42560 Da (calculated from sequence); Phyllanthus emblica [Aiswarya 2016]
- 42589 Da (x * 42589, sequence calculation); Scutellaria baicalensis [Lei 2009]
- 42600 Da (x * 42600, SDS-PAGE); Phalaenopsis hybrid cultivar [Han 2005]
- 42638 Da (x * 42638, sequence calculation); Scutellaria baicalensis [Lei 2009]
- 42800 Da (calculated from amino acid sequence); Rubus idaeus [Zheng 2001]
- 42800 Da (calculated from sequence); Rubus idaeus [Guo 2017]
- 43000 Da; Rubus idaeus [Zheng 2001]
- 43000 Da (1 * 43000 + 1 * 44000, SDS-PAGE); Secale cereale [Peters 1988]
- 43000 Da (SDS-PAGE); Rubus idaeus [Guo 2017]
- 43000 Da (calculated from amino acid sequence); Arabidopsis thaliana [Cain 1997]
- 43000 Da (wild type enzyme migrates at 43000 Da, HvCHS2 migrated at a slightly lower molecular mass); Hordeum vulgare [Christensen 1998]
- 44000 Da (1 * 43000 + 1 * 44000, SDS-PAGE); Secale cereale [Peters 1988]
- 46000 Da (2 * 46000, SDS-PAGE); Daucus carota [Ozeki 1985]
- 48000 Da (isozyme AI, gel filtration, differences in MW may be due to different spatial conformations of AI and AII); Spinacia oleracea [Beerhues 1988]
- 55000 Da (gel filtration, gradient centrifugation); Tulipa hybrid cultivar [Sutfeld 1978]
- 62000 Da (2 * 62000, SDS-PAGE); Physcomitrium patens [Rahman 2012]
- 62000 Da (isozyme AII, gel filtration, differences in MW may be due to different spatial conformations of AI and AII); Spinacia oleracea [Beerhues 1988]
- 69000 Da (fusion protein with glutathione S-transferase, SDS-PAGE); Arabidopsis thaliana [Cain 1997]
- 75000 Da (gel filtration); Glycine max [Welle 1987]
- 77000 Da (gel filtration); Phaseolus vulgaris [Whitehead 1983]
- 77000 Da (sedimentation equilibrium centrifugation); Petroselinum crispum [Kreuzaler 1979]
- 78000 Da (isozyme AII, non-denaturing gel electrophoresis, differences in MW may be due to different spatial conformations of AI and AII); Spinacia oleracea [Beerhues 1988]
- 80000-85000 Da (gel filtration, PAGE under non-denaturing conditions); Daucus carota [Ozeki 1985]
- 83000 Da (gel filtration); Fagopyrum esculentum [Hrazdina 1986]
- 88000 Da (isozyme AI, non-denaturing gel electrophoresis, differences in MW may be due to different spatial conformations of AI and AII); Spinacia oleracea [Beerhues 1988]
- 89000 Da (gel filtration); Rubus idaeus [Guo 2017]

pH optimum:
- 6 (caffeoyl-CoA); Glycine max [Welle 1987]
- 6.5 (caffeoyl-CoA); Secale cereale [Peters 1988]
- 6.5 (caffeoyl-CoA and feruloyl-CoA); Xanthisma gracile [Saleh 1978]
- 6.5-7 (caffeoyl-CoA); Xanthisma gracile [Saleh 1978]
- 6.8 (assay at); Juglans sp. [Claudot 1992]
- 6.8 (caffeoyl-CoA); Daucus carota [Hinderer 1985]
- 7 (substrate 4-coumaroyl-CoA); Physcomitrium patens [Rahman 2012]
- 7.5; Rubus idaeus [Guo 2017]
- 7.5 (4-coumaroyl-CoA); Glycine max [Welle 1987]
- 7.5 (assay at); Antirrhinum majus [Hatayama 2010]
- 7.9 (4-coumaroyl-CoA); Daucus carota [Hinderer 1985]
- 8; Fagopyrum esculentum, Avena sativa, Phaseolus vulgaris, Tulipa hybrid cultivar, Polygonum cuspidatum [Hrazdina 1986, Knogge 1986, Whitehead 1983, Sutfeld 1978, Shen 2016]
- 8 (4-coumaroyl-CoA); Juglans sp., Secale cereale, Daucus carota, Xanthisma gracile [Claudot 1992, Peters 1988, Ozeki 1985, Saleh 1978]
- 8 (substrate hexanoyl-CoA); Physcomitrium patens [Rahman 2012]

Temperature optimum:
- 30 °C; Tulipa hybrid cultivar, Physcomitrium patens [Sutfeld 1978, Rahman 2012]
- 35 °C; Juglans sp. [Claudot 1992]
- 40 °C; Phaseolus vulgaris, Rubus idaeus [Whitehead 1983, Guo 2017]
- 45 °C; Glycine max [Welle 1987]

Temperature range:
- 20-50 °C (less than 50% of maximal activity above and below); Tulipa hybrid cultivar [Sutfeld 1978]
- 20-60 °C (50% activity at 20°C, 50°C and 60°C); Tulipa hybrid cultivar [Sutfeld 1978]
- 25-45 °C (less than 40% of maximal activity above and below); Juglans sp. [Claudot 1992]

pI:
- 10.1 (isoform CHS1, calculated from amino acid sequence); Grewia asiatica [Wani 2017]
- 5.4 (isoform CHS11, calculated from amino acid sequence); Zea mays [Han 2016]
- 5.5 (isoform CHS10, calculated from amino acid sequence); Zea mays [Han 2016]
- 5.7 (isoform CHS03, calculated from amino acid sequence); Zea mays [Han 2016]
- 5.79 (sequence calculation); Scutellaria baicalensis [Lei 2009]
- 5.8 (isoform CHS09, calculated from amino acid sequence); Zea mays [Han 2016]
- 5.8 (isoform CHS12, calculated from amino acid sequence); Zea mays [Han 2016]
- 5.86 (sequence calculation); Scutellaria baicalensis [Lei 2009]
- 6 (calculated from amino acid sequence); Rubus idaeus, Rheum australe [Guo 2017, Pandith 2019]
- 6 (isoform CHS02, calculated from amino acid sequence); Zea mays [Han 2016]
- 6 (isoform CHS04, calculated from amino acid sequence); Zea mays [Han 2016]
- 6.04 (calculated from sequence); Rubus idaeus [Guo 2017]
- 6.1 (calculated from amino acid sequence); Syringa oblata [Wang 2017]
- 6.1 (isoform CHS08, calculated from amino acid sequence); Zea mays [Han 2016]
- 6.1 (isoform CHS2, calculated from amino acid sequence); Carya illinoinensis [Zhang 2019]
- 6.11 (calculated from sequence); Phyllanthus emblica [Aiswarya 2016]
- 6.2 (isoform CHS06, calculated from amino acid sequence); Zea mays [Han 2016]
- 6.2 (isoform CHS1, calculated from amino acid sequence); Carya illinoinensis [Zhang 2019]
- 6.3 (isoform CHS01, calculated from amino acid sequence); Zea mays [Han 2016]
- 6.3 (isoform CHS05, calculated from amino acid sequence); Zea mays [Han 2016]
- 6.3 (isoform CHS3, calculated from amino acid sequence); Carya illinoinensis [Zhang 2019]
- 6.4 (calculated from amino acid sequence); Deschampsia antarctica [Cuadra 2020]
- 6.6 (isoform CHS088, calculated from amino acid sequence); Pohlia nutans [Yao 2019]
- 6.8 (isoform CHS768, calculated from amino acid sequence); Pohlia nutans [Yao 2019]
- 6.9 (isoform CHS14, calculated from amino acid sequence); Zea mays [Han 2016]
- 6.9 (isoform CHS444, calculated from amino acid sequence); Pohlia nutans [Yao 2019]
- 7.1 (calculated); Physcomitrium patens [Rahman 2012]
- 7.6 (isoform CHS2, calculated from amino acid sequence); Grewia asiatica [Wani 2017]
- 8.1 (isoform CHS13, calculated from amino acid sequence); Zea mays [Han 2016]
- 8.9 (isoform CHS07, calculated from amino acid sequence); Zea mays [Han 2016]

Thermal stability:
- half-life 3 h in 1.4 mM 2-mercaptoethanol, increase of stability with 14 mM 2-mercaptoethanol; Daucus carota [Hinderer 1985]
- 100 °C (boiling for 10 min leads to complete inactivity); Tulipa hybrid cultivar [Sutfeld 1980]
- 25 °C (50% inactivation after 90 min); Tulipa hybrid cultivar [Sutfeld 1978]
- 25 °C (stable up to); Physcomitrium patens [Rahman 2012]
- 4 °C (half-life 4-5 d, partially purified enzyme); Spinacia oleracea [Beerhues 1988]

Stability:
- 0.1% bovine serum albumin stabilizes; Juglans sp. [Claudot 1992]
- 5% activity after freezing for 1 h without presence of glycerol; Spinacia oleracea [Beerhues 1988]
- withdrawal of 2-mercaptoethanol after ammonium sulfate precipitation leads to increased stability during further purification; Daucus carota [Hinderer 1985]

Storage:
- -20°C, 0.4 M phosphate buffer, pH 6.5, 20% v/v glycerol, 4 weeks; Spinacia oleracea [Beerhues 1988]
- -20°C, 10% glycerol, 6 months, 20% loss of activity; Fagopyrum esculentum [Hrazdina 1986]
- -20°C, 3 mg protein/ml; Avena sativa [Knogge 1986]
- -20°C, 30% initial loss of activity, remaining activity stable for 14 d; Tulipa hybrid cultivar [Sutfeld 1978]
- -20°C, 4 mg/ml bovine serum albumin; Secale cereale [Peters 1988]
- -20°C, 5 mg/ml bovine serum albumin, 12 d; Xanthisma gracile [Saleh 1978]
- -70°C, 0.04 mM potassium phosphate buffer, pH 8.0, 14 mM 2-mercaptoethanol, 20% v/v glycerol; Petroselinum crispum [Heller 1980]
- -70°C, 0.1% bovine serum albumin, at least 3 weeks; Juglans sp. [Claudot 1992]
- -70°C, decrease of activity in solutions below 1 mg/ml; Daucus carota [Hinderer 1985]
- -70°C, no loss of activity in 0.1 M imidazole-HCl buffer, pH 6.8, 20 mM sodium ascorbate, 10% v/v glycerol for several months; Petroselinum crispum [Britsch 1985]

Oxidation stability:
- exclusion of oxygen during purification gives improved yield and purity of product; Petroselinum crispum [Britsch 1985]
- sensitive to oxygen; Juglans sp. [Claudot 1992]

Crystal structure:
- enzyme bound to CoA and naringenin; Glycine max [Waki 2024]
- hanging drop vapor diffusion method, using 0.2 M sodium formate and 20% (v/v) PEG 3350 with 10 molar excesses of naringenin and CoA; Panicum virgatum [Lewis 2024]
- hanging-drop vapor-diffusion method using buffered protein solutions (10-15 mg/ml) mixed with equal volumes of the reservoir solution and incubated at 4°C. Crystal structures of biphenyl synthase from Malus domestica and benzophenone synthase from Hypericum androsaemum are compared with the structure of an archetypal type III polyketide synthase - chalcone synthase from Malus domestica; Malus domestica [Stewart 2017]
- hanging-drop vapor-diffusion method, incubation at 4°C. Crystal structures of biphenyl synthase from Malusx02domestica and benzophenone synthase from Hypericum androsaemum are compared with the structure of an archetypal type III polyketide synthase: chalcone synthase from Malus domestica. Both biphenyl synthase and benzophenone synthase contain mutations that reshape their active-site cavities to prevent the binding of 4-coumaroyl-CoA and to favor the binding of small hydrophobic substrates. The active-site cavities of biphenyl synthase and benzophenone synthase also contain a novel pocket associated with their chain-elongation and cyclization reactions; Malus domestica [Stewart 2017]
- molecular modeling of structure; Physcomitrium patens [Rahman 2012]
- using the crstal structure with PDB ID 1BQ6 for structure-function analysis, overview; Medicago sativa [Li 2009]

Cloning:
- an octaploid (Fragaria x ananassa cv. Calypso) genotype of strawberry is transformed with an antisense chalcone synthase (CHS) gene construct using a ripening related CHS cDNA from Fragaria x ananassa cv. Elsanta under the control of the constitutive CaMV 35S promoter via Agrobacterium tumefaciens. Out of 25 transgenic lines, nine lines showed a reduction in CHS mRNA accumulation of more than 50% as compared to the untransformed cv. Calypso control; Fragaria x ananassa [Lunkenbein 2006]
- expressed in Arabidopsis thaliana mesophyll protoplasts; Pohlia nutans [Yao 2019]
- expressed in Escherichia coli; Physcomitrium patens, Glycine max [Jiang 2006, Waki 2024]
- expressed in Escherichia coli BL21 (DE3) pLysS cells; Arabidopsis thaliana [Watkinson 2018]
- expressed in Escherichia coli BL21 cells; Phyllanthus emblica, Glycine max, Antirrhinum majus [Singh 2019, Waki 2020]
- expressed in Escherichia coli BL21(DE3) cells; Carthamus tinctorius, Grewia asiatica, Oryza sativa Japonica Group, Panicum virgatum [Shinozaki 2016, Wani 2017, Park 2020, Lewis 2024]
- expressed in Escherichia coli BL21-Rosetta (DE3) cells; Polygonum cuspidatum [Shen 2016]
- expressed in Escherichia coli DH5alpha cells; Carya illinoinensis, Gerbera hybrid cultivar [Zhang 2019, Kontturi 2017]
- expressed in Escherichia coli Rosetta-gami (DE3) and BL21-Rosetta (DE3) cells; Rubus idaeus [Guo 2017]
- expressed in Nicotiana tabacum; Syringa oblata [Wang 2017]
- expressed in Nicotiana tabacum leaves; Arabidopsis thaliana [Zhang 2017]
- expression in Escherichia coi.; Humulus lupulus [Novak 2006]
- expression in Escherichia coli; Rubus idaeus, Physcomitrium patens, Phyllanthus emblica [Zheng 2008, Rahman 2012, Aiswarya 2016]
- expression in Escherichia coli JM109; Rhododendron x pulchrum [Nakatsuka 2008]
- expression in Escherichia coli, site directed mutagenesis, sequence alignment with EC 2.3.1.95; Sinapis alba [Lanz 1991]
- expression of the coding sequence of Pchs in Nicotiana tabacum can lead to darker flower limbs than seen in controls, and some transgenic plants exhibited abnormality in growth of pollen tubes; Phalaenopsis hybrid cultivar [Han 2005]
- fusion protein with glutathione S-transferase; Arabidopsis thaliana [Cain 1997]
- GCHS2 and GCHS26 with different enzymatic and structural properties; Gerbera hybrid cultivar [Helariutta 1996]
- gene CHS and mutant gene CHS-wf, DNA and amino acid sequence determination and analysis, expression analysis by semi-quantitative RT-PCR; Brassica rapa subsp. chinensis [Jiang 2008]
- gene CHS, DNA and amino acid sequence determination and analysis, expression analysis; Vaccinium myrtillus [Jaakola 2008]
- gene CHS, realtime PCR expression analysis; Arabidopsis thaliana [Johansen 2008]
- gene CHS-A, DNA and amino acid sequence determination and analysis, molecular phylogram analysis of SbCHS family and CHS families from other plants, phylogenetic tree; Scutellaria baicalensis [Lei 2009]
- gene CHS-B, DNA and amino acid sequence determination and analysis, molecular phylogram analysis of SbCHS family and CHS families from other plants, phylogenetic tree; Scutellaria baicalensis [Lei 2009]
- gene CHS-C, DNA and amino acid sequence determination and analysis, molecular phylogram analysis of SbCHS family and CHS families from other plants, phylogenetic tree; Scutellaria baicalensis [Lei 2009]
- gene CHSL1, DNA and amino acid sequence determination and analysis, pattern of expression, overview; Triticum aestivum [Wu 2008]
- gene CsCHS-bo, DNA and amino acid sequence determination and analysis, sequence comparison and phylogenetic analysis, cloning and expression in Escherichia coli strain DH5alpha; Citrus sinensis [Lu 2009]
- hairy roots, transformed with the soybean chalcone synthase (CHS6) or isoflavone synthase (IFS2) genes, with dramatically decreased capacity to synthesize isoflavones are produced to determine what effects these changes would have on susceptibility to a fungal pathogen; Glycine max [Lozovaya 2007]
- infiltration of Nicotiana benthamiana leaves with chs_H1 promoter/GUS chimeras leads to a 24.8-fold increase of the GUS activity when coinfiltrated with the pap1 gene. Coinfiltration of the native chs_H1 gene with pap1 leads to an increased accumulation of chs_H1 mRNA. Transgenic lines of Petunia hybrida expressing the pap1 gene showed unusual patterns of UV-A-inducible pigmentation and anthocyanin accumulation in parenchymatic and medulla cells. Infiltration of transgenic leaves of Petunia hybrida with chs_H1 and pap1 genes arranged as a tandem led to quick pigmentation within 12 h after UV-A irradiation; Humulus lupulus [Matousek 2006]
- introduction of the phenylpropanoid pathway with the genes for phenylalanine ammonia lyase (PAL) from Rhodosporidium toruloides, 4-coumarate:coenzyme A (CoA) ligase (4CL) from Arabidopsis thaliana, and chalcone synthase (CHS) from Hypericum androsaemum into two Saccharomyces cerevisiae strains, namely, AH22 and a pad1 knockout mutant. Each gene is cloned and inserted into an expression vector under the control of a separate individual GAL10 promoter; Hypericum androsaemum [Jiang 2005]
- isoforms; Senna alata [Samappito 2002]
- isolation and characterization of cDNA sequences encoding yellow lupin chalcone synthase. Chalcone synthase is encoded by at least two genes. The two sequences may have evolved by gene duplication; Lupinus luteus [Narozna 2004]
- overexpressed in Escherichia coli; Rubus idaeus [Guo 2017]
- overexpression in Escherichia coli as glutathione-S-transferase fusion protein, wild-type and mutant enzymes: L263M, F265Y, G256A, S338G, L263M/F265Y, G256A/S338G, L263M/S338G, F265Y/S338G, L263M/F265Y/S338G, G256A/L263M/F265Y, G256A/L263M/F265Y/S338G; Hypericum androsaemum [Liu 2003]
- recombinant Escherichia coli cells containing four genes for a phenylalanine ammonia-lyase, cinnamate/coumarate:CoA ligase, chalcone synthase, and chalcone isomerase, in addition to the acetyl-CoA carboxylase, have been established for efficient production of (2S)-naringenin from tyrosine and (2S)-pinocembrin from phenylalanine. Further introduction of the flavone synthase I gene from Petroselinum crispum under the control of the T7 promoter and the synthetic ribosome-binding sequence in pACYCDuet-1 causes the Escherichia coli cells to produce flavones: apigenin (13 mg/l) from tyrosine and chrysin (9.4 mg/l) from phenylalanine; Glycyrrhiza glabra [Miyahisa 2006]
- wild type and mutants; Pueraria montana var. lobata [Suh 2000]
- wild type enzyme and HvCHS2 with different substrate requirements; Hordeum vulgare [Christensen 1998]

Enzyme: EC 2.3.1.74: naringenin-chalcone synthase.

References:
[Cain 1997] Cain, C.C.; Saslowsky, D.E.; Walker, R.A.; Shirley, B.W. Expression of chalcone synthase and chalcone isomerase proteins in Arabidopsis seedlings (1997), Plant Mol. Biol., 35, 377-381.
[Heller 1980] Heller, W.; Hahlbrock, K. Highly purified flavanone synthase from parsley catalyzes the formation of naringenin chalcone (1980), Arch. Biochem. Biophys., 200, 617-619.
[Kreuzaler 1979] Kreuzaler, F.; Ragg, H.; Heller, W.; Tesch, R.; Witt, I.; Hammer, D.; Hahlbrock, K. Flavanone synthase from Petroselinum hortense. Molecular weight, subunit composition, size of messenger RNA, and absence of pantetheinyl residue (1979), Eur. J. Biochem., 99, 89-96.
[Schröder 1990] Schröder, J.; Schröder, G. Stilbene and chalcone synthases: Related enzymes with key functions in plant-specific pathways (1990), Z. Naturforsch. C, 45c, 1-8.
[Claudot 1992] Claudot, A.C.; Drouet, A. Preparation and assay of chalcone synthase from walnut tree tissue (1992), Phytochemistry, 31, 3377-3380.
[Lanz 1991] Lanz, T.; Tropf, S.; Marner, F.J.; Schröder, J.; Schröder, G. The role of cysteines in polyketide synthases. Site-directed mutagenesis of resveratrol and chalcone synthases, two key enzymes in different plant-specific pathways (1991), J. Biol. Chem., 266, 9971-9976.
[Peters 1988] Peters, A.; Schneider-Poetsch, H.A.W.; Schwarz, H.; Weissenböck, G. Biochemical and immunological characterization of chalcone synthase from rye leaves (1988), J. Plant Physiol., 133, 178-182.
[Beerhues 1988] Beerhues, L.; Wiermann, R. Chalcone synthases from spinach (Spinacia oleracea L.). I. Purification, peptide patterns, and immunological properties of different forms (1988), Planta, 173, 532-543.
[Welle 1987] Welle, R.; Grisebach, H. Purification and properties of chalcone synthase from cell suspension cultures of soybean (1987), Z. Naturforsch. C, 42c, 1200-1206.
[Hrazdina 1986] Hrazdina, G.; Lifson, E.; Weeden, N.F. Isolation and characterization of buckwheat (Fagopyrum esculentum M.) chalcone synthase and its polyclonal antibodies (1986), Arch. Biochem. Biophys., 247, 414-419.
[Knogge 1986] Knogge, W.; Schmelzer, E.; Weissenböck, G. The role of chalcone synthase in the regulation of flavonoid biosynthesis in developing oat primary leaves (1986), Arch. Biochem. Biophys., 250, 364-372.
[Hinderer 1985] Hinderer, W.; Seitz, H.U. Chalcone synthase from cell suspension cultures of Daucus carota L (1985), Arch. Biochem. Biophys., 240, 265-272.
[Ozeki 1985] Ozeki, Y.; Sakano, K.; Komamine, A.; Tanaka, Y.; Noguchi, H.; Sankawa, U.; Suzuki, T. Purification and some properties of chalcone synthase from a carrot suspension culture induced for anthocyanin synthesis and preparation of its specific antiserum (1985), J. Biochem., 98, 9-17.
[Britsch 1985] Britsch, L.; Grisebach, H. Improved preparation and assay of chalcone synthase (1985), Phytochemistry, 24, 1975-1976.
[Whitehead 1983] Whitehead, I.M.; Dixon, R.A. Chalcone synthase from cell suspension cultures of phaseolus vulgaris L. (1983), Biochim. Biophys. Acta, 747, 298-303.
[Sutfeld 1980] Sutfeld, R.; Wiermann, R. Chalcone synthesis with enzyme extracts from tulip anther tapetum using a biphasic enzyme assay (1980), Arch. Biochem. Biophys., 201, 64-72.
[Saleh 1978] Saleh, N.A.M.; Fritsch, H.; Kreuzaler, F.; Grisebach, H. Flavanone synthase from cell suspension cultures of Haplopappus gracilis and comparison with the synthase from parsely (1978), Phytochemistry, 17, 183-186.
[Sutfeld 1978] Sutfeld, R.; Kehrel, B.; Wiermann, R. Characterization and development and localization of Flavanone synthase in tulip anthers (1978), Z. Naturforsch. C, 33c, 841-846.
[Christensen 1998] Christensen, A.B.; Gregersen, P.L.; Schroder, J.; Collinge, D.B. A chalcone synthase with an unusual substrate preference is expressed in barley leaves in response to UV light and pathogen attack (1998), Plant Mol. Biol., 37, 849-857.
[Helariutta 1996] Helariutta, Y.; Kotilainen, M.; Elomaa, P.; Kalkkinen, N.; Bremer, K.; Teeri, T.H.; Albert, V.A. Duplication and functional divergence in the chalcone synthase gene family of Asteraceae: Evolution with substrate change and catalytic simplification (1996), Proc. Natl. Acad. Sci. USA, 93, 9033-9038.
[Samappito 2002] Samappito, S.; Page, J.; Schmidt, J.; De-Eknamkul, W.; Kutchan, T.M. Molecular characterization of root-specific chalcone synthases from Cassia alata (2002), Planta, 216, 64-71.
[Suh 2000] Suh, D.Y.; Kagami, J.; Fukuma, K.; Sankawa, U. Evidence for catalytic cysteine-histidine dyad in chalcone synthase (2000), Biochem. Biophys. Res. Commun., 275, 725-730.
[Zheng 2001] Zheng, D.; Schroder, G.; Schroder, J.; Hrazdina, G. Molecular and biochemical characterization of three aromatic polyketide synthase genes from Rubus idaeus (2001), Plant Mol. Biol., 46, 1-15.
[Liu 2003] Liu, B.; Falkenstein-Paul, H.; Schmidt, W.; Beerhues, L. Benzophenone synthase and chalcone synthase from Hypericum androsaemum cell cultures: cDNA cloning, functional expression, and site-directed mutagenesis of two polyketide synthases (2003), Plant J., 34, 847-855.
[Jiang 2005] Jiang, H.; Wood, K.V.; Morgan, J.A. Metabolic engineering of the phenylpropanoid pathway in Saccharomyces cerevisiae (2005), Appl. Environ. Microbiol., 71, 2962-2969.
[Miyahisa 2006] Miyahisa, I.; Funa, N.; Ohnishi, Y.; Martens, S.; Moriguchi, T.; Horinouchi, S. Combinatorial biosynthesis of flavones and flavonols in Escherichia coli (2006), Appl. Microbiol. Biotechnol., 71, 53-58.
[Novak 2006] Novak, P.; Krofta, K.; Matousek, J. Chalcone synthase homologues from Humulus lupulus: some enzymatic properties and expression (2006), Biol. Plant., 50, 48-54.
[Lunkenbein 2006] Lunkenbein, S.; Coiner, H.; de Vos, C.H.; Schaart, J.G.; Boone, M.J.; Krens, F.A.; Schwab, W.; Salentijn, E.M. Molecular characterization of a stable antisense chalcone synthase phenotype in strawberry (Fragaria x ananassa) (2006), J. Agric. Food Chem., 54, 2145-2153.
[Matousek 2006] Matousek, J.; Vrba, L.; Skopek, J.; Orctova, L.; Pesina, K.; Heyerick, A.; Baulcombe, D.; De Keukeleire, D. Sequence analysis of a "true" chalcone synthase (chs_H1) oligofamily from hop (Humulus lupulus L.) and PAP1 activation of chs_H1 in heterologous systems (2006), J. Agric. Food Chem., 54, 7606-7615.
[Jiang 2006] Jiang, C.; Schommer, C.K.; Kim, S.Y.; Suh, D.Y. Cloning and characterization of chalcone synthase from the moss, Physcomitrella patens (2006), Phytochemistry, 67, 2531-2540.
[Han 2005] Han, Y.; Feng, M.; Wang, J.; Ye, M.; Shen, D. A novel chalcone synthase gene from Phalaenopsis orchid that alters floral morphology in transgenic tobacco plants (2005), Plant Mol. Biol. Rep., 23, 193a-193m.
[Lozovaya 2007] Lozovaya, V.V.; Lygin, A.V.; Zernova, O.V.; Ulanov, A.V.; Li, S.; Hartman, G.L.; Widholm, J.M. Modification of phenolic metabolism in soybean hairy roots through down regulation of chalcone synthase or isoflavone synthase (2007), Planta, 225, 665-679.
[Zheng 2008] Zheng, D.; Hrazdina, G. Molecular and biochemical characterization of benzalacetone synthase and chalcone synthase genes and their proteins from raspberry (Rubus idaeus L.) (2008), Arch. Biochem. Biophys., 470, 139-145.
[Nakatsuka 2008] Nakatsuka, A.; Mizuta, D.; Kii, Y.; Miyajima, I.; Kobayashi, N. Isolation and expression analysis of flavonoid biosynthesis genes in evergreen azalea (2008), Sci. Hortic., 118, 314-320.
[Jaakola 2008] Jaakola, L.; Koskimäki, J.; Riihinen, K.; Tolvanen, A.; Hohtola, A. Effect of wounding on chalcone synthase and pathogenesis related PR-10 gene expression and content of phenolic compounds in bilberry leaves (2008), Biol. Plant., 52, 391-395.
[Jiang 2008] Jiang, M.; Cao, J. Sequence variation of chalcone synthase gene in a spontaneous white-flower mutant of Chinese cabbage-pak-choi (2008), Mol. Biol. Rep., 35, 507-512.
[Lu 2009] Lu, X.; Zhou, W.; Gao, F. Cloning, characterization and localization of CHS gene from blood orange, Citrus sinensis (L.) Osbeck cv. Ruby (2009), Mol. Biol. Rep., 36, 1983-1990.
[Lei 2009] Lei, W.; Sun, M.; Luo, K.; Shui, X.; Sun, Y.; Tang, S. Compute simulation to characterize structure and function of chalcone synthase from Scutellaria baicalensis Georgi (2009), Mol. Biol., 43, 1008-1013.
[Wu 2008] Wu, S.; OLeary, S.J.; Gleddie, S.; Eudes, F.; Laroche, A.; Robert, L.S. A chalcone synthase-like gene is highly expressed in the tapetum of both wheat (Triticum aestivum L.) and triticale (x Triticosecale Wittmack) (2008), Plant Cell Rep., 27, 1441-1449.
[Johansen 2008] Johansen, W.; Wilson, R.C. Viral suppressor proteins show varying abilities and effectiveness to suppress transgene-induced post-transcriptional gene silencing of endogenous chalcone synthase in transgenic Arabidopsis (2008), Plant Cell Rep., 27, 911-921.
[Li 2009] Li, D.; Zheng, Q.; Zhang, H. A quantum mechanics study on the reaction mechanism of chalcone formation from p-coumaroyl-CoA and malonyl-CoA catalyzed by chalcone synthase (2009), Theoret. Chem. Accounts, 122, 157-166.
[Rahman 2012] Rahman, R.N.; Zakaria, I.I.; Salleh, A.B.; Basri, M. Enzymatic properties and mutational studies of chalcone synthase from Physcomitrella patens (2012), Int. J. Mol. Sci., 13, 9673-9691.
[Hatayama 2010] Hatayama, M.; Unno, H.; Kusunoki, M.; Takahashi, S.; Nishino, T.; Nakayama, T. Production of tetraketide lactones by mutated Antirrhinum majus chalcone synthases (AmCHS1) (2010), J. Biosci. Bioeng., 110, 158-164.
[Narozna 2004] Narozna, D.; Pas, J.; Schneider, J.; Madrzak, C.J. Two sequences encoding chalcone synthase in yellow lupin (Lupinus luteus l.) may have evolved by gene duplication (2004), Cell. Mol. Biol. Lett., 9, 95-105 .
[Stewart 2017] Stewart, C.; Woods, K.; Macias, G.; Allan, A.C.; Hellens, R.P.; Noel, J.P. Molecular architectures of benzoic acid-specific type III polyketide synthases (2017), Acta Crystallogr. Sect. D, 73, 1007-1019 .
[Yao 2019] Yao, X.; Wang, T.; Wang, H.; Liu, H.; Liu, S.; Zhao, Q.; Chen, K.; Zhang, P. Identification, characterization and expression analysis of the chalcone synthase family in the Antarctic moss Pohlia nutans (2019), Antarct. Sci., 31, 23-33 .
[Zhang 2019] Zhang, C.; Yao, X.; Ren, H.; Wang, K.; Chang, J. Isolation and Characterization of three chalcone synthase genes in pecan (Carya illinoinensis) (2019), Biomolecules, 9, 236 .
[Shen 2016] Shen, Y.; Li, X.; Chai, T.; Wang, H. Outer-sphere residues influence the catalytic activity of a chalcone synthase from Polygonum cuspidatum (2016), FEBS Open Bio, 6, 610-618 .
[Belkheir 2016] Belkheir, A.K.; Gaid, M.; Liu, B.; Haensch, R.; Beerhues, L. Benzophenone synthase and chalcone synthase accumulate in the mesophyll of Hypericum perforatum leaves at different developmental stages (2016), Front. Plant Sci., 7, 921 .
[Wang 2017] Wang, Y.; Dou, Y.; Wang, R.; Guan, X.; Hu, Z.; Zheng, J. Molecular characterization and functional analysis of chalcone synthase from Syringa oblata Lindl. in the flavonoid biosynthetic pathway (2017), Gene, 635, 16-23 .
[Han 2016] Han, Y.; Ding, T.; Su, B.; Jiang, H. Genome-wide identification, characterization and expression analysis of the chalcone synthase family in maize (2016), Int. J. Mol. Sci., 17, 161 .
[Guo 2017] Guo, H.; Yang, Y.; Ma, Y.; Liu, W.; Feng, J.; Luo, Z.; Lu, H.; Liu, C.; Yang, M.; Wang, Y.; Ma, L. A bifunctional type III polyketide synthase from raspberry (Rubus idaeus L.) with both chalcone synthase and benzalacetone synthase activity (2017), J. Plant Biochem. Biotechnol., 26, 80-90 .
[Singh 2019] Singh, K.; Kumar, A.; Kajal, M.; Singh, B. Characterization and expression analysis of chalcone synthase and chalcone isomerase genes in Phyllanthus emblica (L.) (2019), J. Plant Biochem. Biotechnol., 28, 105-113 .
[Waki 2020] Waki, T.; Mameda, R.; Nakano, T.; Yamada, S.; Terashita, M.; Ito, K.; Tenma, N.; Li, Y.; Fujino, N.; Uno, K.; Yamashita, S.; Aoki, Y.; Denessiouk, K.; Kawai, Y.; Sugawara, S.; Saito, K.; Yonekura-Sakakibara, K.; Morita, Y.; Hoshino, A.; Takahashi, S.; Nakayama, T. A conserved strategy of chalcone isomerase-like protein to rectify promiscuous chalcone synthase specificity (2020), Nat. Commun., 11, 870 .
[Shinozaki 2016] Shinozaki, J.; Kenmoku, H.; Nihei, K.; Masuda, K.; Noji, M.; Konno, K.; Asakawa, Y.; Kazuma, K. Cloning and functional analysis of three chalcone synthases from the flowers of safflowers Carthamus tinctorius (2016), Nat. Prod. Commun., 11, 787-790 .
[Watkinson 2018] Watkinson, J.I.; Bowerman, P.A.; Crosby, K.C.; Hildreth, S.B.; Helm, R.F.; Winkel, B.S.J. Identification of MOS9 as an interaction partner for chalcone synthase in the nucleus (2018), PeerJ, 6, e5598 .
[Kontturi 2017] Kontturi, J.; Osama, R.; Deng, X.; Bashandy, H.; Albert, V.A.; Teeri, T.H. Functional characterization and expression of GASCL1 and GASCL2, two anther-specific chalcone synthase like enzymes from Gerbera hybrida (2017), Phytochemistry, 134, 38-45 .
[Cuadra 2020] Cuadra, P.; Guajardo, J.; Carrasco-Orellana, C.; Stappung, Y.; Fajardo, V.; Herrera, R. Differential expression after UV-B radiation and characterization of chalcone synthase from the Patagonian hairgrass Deschampsia antarctica (2020), Phytochemistry, 169, 112179 .
[Zhang 2017] Zhang, X.; Abrahan, C.; Colquhoun, T.A.; Liu, C.J. A proteolytic regulator controlling chalcone synthase stability and flavonoid biosynthesis in Arabidopsis (2017), Plant Cell, 29, 1157-1174 .
[Aiswarya 2016] Aiswarya, G.; Mallika, V.; Mur, L.A.; Soniya, E.V. Ectopic expression and functional characterization of type III polyketide synthase mutants from Emblica officinalis Gaertn (2016), Plant Cell Rep., 35, 2077-2090 .
[Wang 2016] Wang, H.; Wang, W.; Zhan, J.; Yan, A.; Sun, L.; Zhang, G.; Wang, X.; Ren, J.; Huang, W.; Xu, H. The accumulation and localization of chalcone synthase in grapevine (Vitis vinifera L.) (2016), Plant Physiol. Biochem., 106, 165-176 .
[Pandith 2019] Pandith, S.A.; Ramazan, S.; Khan, M.I.; Reshi, Z.A.; Shah, M.A. Chalcone synthases (CHSs) the symbolic type III polyketide synthases (2019), Planta, 251, 15 .
[Wani 2017] Wani, T.A.; Pandith, S.A.; Gupta, A.P.; Chandra, S.; Sharma, N.; Lattoo, S.K. Molecular and functional characterization of two isoforms of chalcone synthase and their expression analysis in relation to flavonoid constituents in Grewia asiatica L. (2017), PLoS ONE, 12, e0179155 .
[Waki 2024] Waki, T.; Imaizumi, R.; Uno, K.; Doi, Y.; Tsunashima, M.; Yamada, S.; Mameda, R.; Nakata, S.; Yanai, T.; Takeshita, K.; Sakai, N.; Kataoka, K.; Yamamoto, M.; Takahashi, S.; Nakayama, T.; Yamashita, S. Structural insights into catalytic promiscuity of chalcone synthase from Glycine max (L.) Merr. Coenzyme A-induced alteration of product specificity (2024), Biochem. Biophys. Res. Commun., 718, 150080.
[Park 2020] Park, H.L.; Yoo, Y.; Bhoo, S.H.; Lee, T.H.; Lee, S.W.; Cho, M.H. Two chalcone synthase isozymes participate redundantly in UV-induced sakuranetin synthesis in rice (2020), Int. J. Mol. Sci., 21, 3777.
[Lewis 2024] Lewis, J.A.; Jacobo, E.P.; Palmer, N.; Vermerris, W.; Sattler, S.E.; Brozik, J.A.; Sarath, G.; Kang, C. Structural and interactional analysis of the flavonoid pathway proteins chalcone synthase, chalcone isomerase and chalcone isomerase-like protein (2024), Int. J. Mol. Sci., 25, 5651.